mtmr8 (ZFIN:ZDB-GENE-040426-1016)
Organism: Danio rerio
Type: Gene Ontology causal activity model

Annotated activities:
- mtmr8 has MAP kinase kinase activity [mutant phenotype: PMID 20815916]
- mtmr8 acts causally upstream of or within blood vessel development [genetic interaction: PMID 20815916]
- mtmr8 acts causally upstream of or within phosphatidylinositol 3-kinase/protein kinase B signal transduction [mutant phenotype: PMID 20815916]